Olfr1263 (MGI:MGI:3031097)
GO-CAM causal activity model. Organism: Mus musculus.

Annotated activities:
- Or4c52 acts causally upstream of or within sensory perception of smell [PMID 14611657]
- Or4c52 acts causally upstream of or within G protein-coupled receptor signaling pathway [PMID 14611657]
- Or4c52 has olfactory receptor activity [PMID 14611657]
Other statements:
- Or4c52 (located in membrane) [PMID 14611657]